A pathway in Homo sapiens.

Steps of the pathway:
- KE1495: Substance interaction with the lung resident cell membrane components -> KE1496: Increased, secretion of proinflammatory mediators
- KE1495: Substance interaction with the lung resident cell membrane components -> KE1438: Transcription of genes encoding acute phase proteins, Increased
- KE1495: Substance interaction with the lung resident cell membrane components -> KE1439: Systemic acute phase response
- KE1495: Substance interaction with the lung resident cell membrane components -> KE1443: Atherosclerosis
- KE1496: Increased, secretion of proinflammatory mediators is linked to [Overview of proinflammatory and profibrotic mediators]
- KE1496: Increased, secretion of proinflammatory mediators -> KE1438: Transcription of genes encoding acute phase proteins, Increased
- KE1496: Increased, secretion of proinflammatory mediators -> KE1439: Systemic acute phase response
- KE1438: Transcription of genes encoding acute phase proteins, Increased -> KE1439: Systemic acute phase response
- KE1439: Systemic acute phase response is linked to [Cells and molecules involved in local acute inflammatory response]
- KE1439: Systemic acute phase response -> KE1443: Atherosclerosis

This is the pathway: Lung cell membrane interaction leading to atherosclerosis via acute phase response
Organism: Homo sapiens. WikiPathways WP5687.
Classified as: atherosclerosis pathway; atherosclerosis

Molecular Adverse Outcome Pathway for AOP 237, "Substance interaction with lung resident cell membrane components leading to atherosclerosis via acute phase response". Key Event nodes and the relationships between them are from AOP-Wiki RDF 97191db (2026-08-01); the green pathway nodes are the molecular pathways mapped to each Key Event and approved in the molAOP Builder (snapshot 2026-08-13).

Linked pathways: Cells and molecules involved in local acute inflammatory response; Overview of proinflammatory and profibrotic mediators
Notes on components:
- [Cells and molecules involved in local acute inflammatory response]: molAOP Builder mapping: medium confidence, other connection; assessment relationship=bidirectional, basis=likely, specificity=includes, coverage=minor; approved 2026-08-11T12:16:53.062229
- [Overview of proinflammatory and profibrotic mediators]: molAOP Builder mapping: high confidence, other connection; assessment relationship=bidirectional, basis=known, specificity=includes, coverage=keysteps; approved 2026-08-11T12:15:52.003925
References:
- Martens M et al. (2022) Providing Adverse Outcome Pathways from the AOP-Wiki in a Semantic Web Format to Increase Usability and Accessibility of the Content Appl In Vitro Toxicol. PMID 35388368
- Martens M et al. (2018) Introducing WikiPathways as a Data-Source to Support Adverse Outcome Pathways for Regulatory Risk Assessment of Chemicals and Nanomaterials Front Genet. PMID 30622555